L-1-PHOSPHATIDYL-GLYCEROL (cpd27340) in ModelSEED biochemistry

formula C8H12O10PR2, charge -1; SMILES *C(=O)OC[C@H](COP(=O)([O-])OC[C@@H](O)CO)OC(*)=O

Synonyms: a 1,2-diacyl-sn-glycero-3-phospho-(1'-sn-glycerol); a 1-phosphatidylglycerol; an L-1-phosphatidyl-sn-glycerol

MetaCyc L-1-PHOSPHATIDYL-GLYCEROL

Formed in:
- H2O + L-1-PHOSPHATIDYL-GLYCEROL-P <=> Phosphate + L-1-PHOSPHATIDYL-GLYCEROL (rxn20526, EC 3.1.3.27)
- Non-D-Ala-Teichoic-Acid + 1-Phosphatidyl-2-O-D-Ala-Glycerol <=> L-1-PHOSPHATIDYL-GLYCEROL + Teichoic-Acids (rxn41291, EC 2.3.1.M32)
- 1-Phosphatidyl-2-O-D-Ala-Glycerol + GlcNAc-Gro-P-n-Gro-P-Glc2-DAG <=> L-1-PHOSPHATIDYL-GLYCEROL + Type-I-LTA (rxn42675)
- Teichoic-P-Gro-Glc + 1-Phosphatidyl-2-O-D-Ala-Glycerol <=> D-Alanyl-alanyl-poly(glycerolphosphate) + L-1-PHOSPHATIDYL-GLYCEROL (rxn43493)
- 1-Phosphatidyl-2-O-D-Ala-Glycerol + CPD-19311 <=> L-1-PHOSPHATIDYL-GLYCEROL + CPD-19305 (rxn44678)
- 1-Phosphatidyl-2-O-D-Ala-Glycerol + CPD-19309 <=> L-1-PHOSPHATIDYL-GLYCEROL + CPD-19310 (rxn45447)
- 1-Phosphatidyl-2-O-D-Ala-Glycerol + CPD-19337 <=> L-1-PHOSPHATIDYL-GLYCEROL + CPD-19330 (rxn45718)
- L-1-PHOSPHATIDYL-GLYCEROL [inside] <=> L-1-PHOSPHATIDYL-GLYCEROL [outside] (rxn59351)
Consumed in:
- H+ + Charged-ALA-tRNAs + L-1-PHOSPHATIDYL-GLYCEROL <=> 3-O-L-Alanyl-1-O-phosphatidylglycerol + ALA-tRNAs (rxn19084, EC 2.3.2.11)
- 2 L-1-PHOSPHATIDYL-GLYCEROL <=> Glycerol + CARDIOLIPIN (rxn19256, EC 2.7.8.-)
- H+ + Charged-LYS-tRNAs + L-1-PHOSPHATIDYL-GLYCEROL <=> 3-Phosphatidyl-1'-(3'-O-L-lysyl)glycerol + LYS-tRNAs (rxn20065, EC 2.3.2.3)
- L-1-PHOSPHATIDYL-GLYCEROL + MDO-D-Glucoses <=> 1,2-Diacyl-sn-glycerol + MDO-6-Glycerophospho-D-Glucoses (rxn20524, EC 2.7.8.20)
- H2O + L-1-PHOSPHATIDYL-GLYCEROL <=> H+ + Glycerol-3-phosphate + 1,2-Diacyl-sn-glycerol (rxn21131)
- CDPDIACYLGLYCEROL + L-1-PHOSPHATIDYL-GLYCEROL <=> CMP + H+ + CARDIOLIPIN (rxn24650, EC 2.7.8.41)
- L-1-PHOSPHATIDYL-GLYCEROL + Prolipoproteins <=> DL-Glyceryl 1-phosphate + Diacylglycerol-Prolipoproteins (rxn25995)
- ATP + L-1-PHOSPHATIDYL-GLYCEROL <=> ADP + H+ + L-1-PHOSPHATIDYL-GLYCEROL-P (rxn26145)
- L-1-PHOSPHATIDYL-GLYCEROL + Gro-P-Glc2-DAG <=> 1,2-Diacyl-sn-glycerol (rxn41430, EC 2.7.8.M4)
- L-1-PHOSPHATIDYL-GLYCEROL + D-Ala-DltC <=> ACP + 1-Phosphatidyl-2-O-D-Ala-Glycerol (rxn42944, EC 2.3.1.M31)
- Diglucosyl-diacylglycerol + L-1-PHOSPHATIDYL-GLYCEROL <=> 1,2-Diacyl-sn-glycerol + Gro-P-Glc2-DAG (rxn43666, EC 2.7.8.M3)
- L-1-PHOSPHATIDYL-GLYCEROL + L-Cysteine-Desulfurases <=> H+ + DL-Glyceryl 1-phosphate + a [prolipoprotein]-S-1,2-diacyl-sn-glyceryl-L-cysteine (rxn45211, EC 2.5.1.145)
- L-1-PHOSPHATIDYL-ETHANOLAMINE + L-1-PHOSPHATIDYL-GLYCEROL <=> Aminoethanol + CARDIOLIPIN (rxn46166)
- L-1-PHOSPHATIDYL-GLYCEROL + MDO-D-Glucoses <=> H+ + 1,2-Diacyl-sn-glycerol + CPD-16400 (rxn48318, EC 2.7.8.20)
- L-1-PHOSPHATIDYL-GLYCEROL [outside] + a D-alanyl-[D-alanyl carrier protein] [inside] <=> ACP [inside] + 1-Phosphatidyl-2-O-D-Ala-Glycerol [outside] (rxn59366)